Organism: Homo sapiens
Category: Drug Action

## Compounds and other labels in the diagram
Nystatin

Pathway: Nystatin Drug Metabolism Action Pathway (PW144759)